Organism: Mus musculus

Receptors in cell-cell communication lists:
1. Pigf (GPI ethanolamine phosphate transferase, stabilizing subunit): listed by Baccin 2020; membrane ligand; curators' verdict: incorrect

Ligand: Flt1
Protein name: Vascular endothelial growth factor receptor 1